Interplay of IGF-1R-related signaling and niche microenvironment in stemness expressions of different cell types
Niche Modulation of IGF-1R Signaling: Its Role in Stem Cell Pluripotency, Cancer Reprogramming, and Therapeutic Applications. Pei-Chin Chen, et al. Front Cell Dev Biol. 2020;8:625943. PMC7835526, F3

Interplay of IGF-1R-related signaling and niche microenvironment in stemness expressions of different cell types. Traditional IGF-1R signaling promotes cell proliferation, growth, and survival in differentiated normal cells (upper panel). Autocrine IGF-1R signaling promotes mesenchymal stem cell (MSC) proliferation and multiple lineage differentiation through interacting with other signaling pathways (upper-middle panel). In embryonic and germline stem cells (ESC/GSC), niche cells maintain embryonic stem cell survival and pluripotency status through autocrine/paracrine IGF-1R signaling. Niche hypoxia activates both IGF-1R and CXCR4 signaling in promoting the self-renewal and migration of germline stem cells (lower-middle panel). IGF-1R signaling is upregulated in liver cancer because of epigenetic alterations and niche inflammation. The IGF-1R pathway also promotes stemness in liver cancer stem cells (liver CSC) and niche inflammation (lower panel).

Automatic matches of the figure's words to Homo sapiens gene names (unchecked): IGF2, IGF1, IGF1R, CXCR4, MTOR, ERBB2, MSC, SOX2, HRG, NANOG, GSC, IL6R, CCL5, ATIC
Automatic matches of the figure's words to Mus musculus gene names (unchecked): Cxcr4, ras, Mtor, Igfbp7, Erbb2, Msc, Sox2, Hrg, Nanog, Gsc, Tcl1, Ccl5, Atic
